One subsystem of OptFlux repository model iLB1027, a genome-scale metabolic model of an organism that the file does not name: 1 reaction and 2 genes.
The model file names no subsystems; reactions are grouped by the subsystem or pathway that their identifiers have in BiGG, VMH, KEGG or MetaCyc, so a group may be only a fragment of its pathway.

- ATP + (5Z,8Z,11Z,14Z,17Z)-eicosapentaenoic acid + CoA → AMP + Diphosphate + (5Z,8Z,11Z,14Z,17Z)-eicosapentaenoyl-CoA in the cytoplasm. long-chain acyl-CoA synthetase (20:5(5Z,8Z,11Z,14Z,17Z)), encoded by G_310127 or G_301842.

Genes: G_310127, G_301842

Subsystem: Fatty acid activation